# hsa-miR-6828-3p

Organism: Homo sapiens
Source: miRTarBase
Content: experimentally tested microRNA to target interactions; genes are those of the organism named

Weak evidence from HITS-CLIP, PMID 19536157 (9):
SAMD4A, COQ7, ASTN2, NAT14, NEUROD1, IFT74, HIPK3, GALP, PLEKHG4

Weak evidence from HITS-CLIP, PMID 23313552 (4):
- PHLDA2 (pleckstrin homology like domain family A member 2)
- PTGFRN (prostaglandin F2 receptor inhibitor)
- TPM1 (tropomyosin 1)
- YTHDF1 (YTH N6-methyladenosine RNA binding protein F1)

Weak evidence from HITS-CLIP, PMID 23824327 (25):
- AGO3 (argonaute RISC catalytic component 3)
- ARL5B (ARF like GTPase 5B)
- ASGR2 (asialoglycoprotein receptor 2)
- BHLHE40 (basic helix-loop-helix family member e40)
- BPNT1 (3'(2'), 5'-bisphosphate nucleotidase 1)
- CYB5R3 (cytochrome b5 reductase 3)
- EXTL3 (exostosin like glycosyltransferase 3)
- GPRIN3 (GPRIN family member 3)
- GSN (gelsolin)
- HNRNPC (heterogeneous nuclear ribonucleoprotein C)
- KLK2 (kallikrein related peptidase 2)
- MSH5 (mutS homolog 5)
- MYO1F (myosin IF)
- RFX3 (regulatory factor X3)
- RPL3L (ribosomal protein L3 like)
- SEC14L4 (SEC14 like lipid binding 4)
- STK17A (serine/threonine kinase 17a)
- TESPA1 (thymocyte expressed, positive selection associated 1)
- TRPM7 (transient receptor potential cation channel subfamily M member 7)
- UEVLD (UEV and lactate/malate dehyrogenase domains)
- VLDLR (very low density lipoprotein receptor)
- ZBTB38 (zinc finger and BTB domain containing 38)
- ZFP14 (ZFP14 zinc finger protein)
- ZWILCH (zwilch kinetochore protein)
- ZZZ3 (zinc finger ZZ-type containing 3)

Weak evidence from HITS-CLIP, PMID 27418678 (1):
- CACNA1A (calcium voltage-gated channel subunit alpha1 A)

Weak evidence from HITS-CLIP, PMID 28735896 (1):
- ARHGAP31 (Rho GTPase activating protein 31)

Weak evidence from PAR-CLIP, PMID 20371350 (3):
- AGO4 (argonaute RISC component 4)
- DCAF8 (DDB1 and CUL4 associated factor 8)
- FAM204A (family with sequence similarity 204 member A)

Weak evidence from PAR-CLIP, PMID 22012620 (2):
EXO5, GFPT2

Weak evidence from PAR-CLIP, PMID 23446348 (4):
- CBX6 (chromobox 6)
- FRS2 (fibroblast growth factor receptor substrate 2)
- KHSRP (KH-type splicing regulatory protein)
- RAP2C (RAP2C, member of RAS oncogene family)

Weak evidence from PAR-CLIP, PMID 23592263 (2):
ARAP2, DCAF7

Weak evidence from PAR-CLIP, PMID 26701625 (2):
- CDKN1A (cyclin dependent kinase inhibitor 1A)
- SCD (stearoyl-CoA desaturase)

Weak evidence from PAR-CLIP, PMID 27292025 (6):
RTCB, RPL41, NUDT3, ZNF320, GPRIN2, RPL13A
